Causal activity model. Organism: Danio rerio.

1. activity of zyg11 [mutant phenotype: PMID 32738032]
   is causally upstream of or within cranial skeletal system development [mutant phenotype: PMID 32738032]

2. activity of zyg11 [mutant phenotype: PMID 32738032]
   is causally upstream of or within notochord development [mutant phenotype: PMID 32738032]

Gene products: zyg11

Model: cranial skeletal system development enabled by zyg11 (D. rerio)